A drug

## Properties
  Formula: C204H261N59NaO111P17S17
  Exact mass: 6405.7282
  Mol weight: 6410.27
  Type: Antisense oligonucleotide

## Efficacy
  Antineoplastic, Translation inhibitor, Survivin inhibitor

## Targets
  BIRC5 (mRNA)

## Pathways of the targets
  Pathways in cancer (hsa05200)

This drug is Gataparsen sodium (USAN).
KEGG drug D09910

## Classification
  Target-based classification of drugs > Peptidases and inhibitors > Peptidase inhibitors > IAP family > BIRC5

## Comment
  Chemical structure group: DG01431

## Cross-references
  CAS: 928768-71-2
  PubChem: 124490617
  » Japanese version   » Back
